shogaol
organism not stated, Comparative Toxicogenomics Database, MeSH C040115

Shogaol results in increased activity of protein:
- TRPV1 (PMID 21851089)
